Diphenhydramine H1-Antihistamine Immune Response Action Pathway (SMP0175086)

Organism: Homo sapiens
Category: Metabolite Pathway / Drug Action

Description:
Diphenhydramine is an H1-antihistamine. H1-antihistamines interfere with the agonist action of histamine at the H1 receptor and are administered to attenuate inflammatory process in order to treat conditions such as allergic rhinitis, allergic conjunctivitis, and urticaria. H1-antihistamines act on H1 receptors in T-cells to inhibit the immune response, in blood vessels to constrict dilated blood vessels, and in smooth muscles of lungs and intestines to relax those muscles. H1-antihistamines interfere with the agonist action of histamine at the H1 receptor and are administered to attenuate inflammatory process in order to treat conditions such as allergic rhinitis, allergic conjunctivitis, and urticaria. Reducing the activity of the NF-κB immune response transcription factor through the phospholipase C and the phosphatidylinositol (PIP2) signalling pathways also decreases antigen presentation and the expression of pro-inflammatory cytokines, cell adhesion molecules, and chemotactic factors. Furthermore, lowering calcium ion concentration leads to increased mast cell stability which reduces further histamine release. First-generation antihistamines readily cross the blood-brain barrier and cause sedation and other adverse central nervous system (CNS) effects (e.g. nervousness and insomnia). Second-generation antihistamines are more selective for H1-receptors of the peripheral nervous system (PNS) and do not cross the blood-brain barrier. Consequently, these newer drugs elicit fewer adverse drug reactions.

Proteins:
Nuclear factor NF-kappa-B p105 subunit (NFKB1, P19838); Inositol 1,4,5-trisphosphate receptor type 1 (ITPR1, Q14643); Protein kinase C alpha type (PRKCA, P17252); Voltage-dependent P/Q-type calcium channel subunit alpha-1A (CACNA1A, O00555); Voltage-dependent L-type calcium channel subunit beta-1 (CACNB1, Q02641); Voltage-dependent calcium channel subunit alpha-2/delta-2 (CACNA2D2, Q9NY47); Histamine H1 receptor (HRH1, P35367); Phospholipase

Genes in the diagram:
PRKCB, GNAQ, PLCB1

Compounds and other labels in the diagram:
Antigen; Calcium; diacylglycerol; Diphenhydramine; Histamine; Inhibition; Inositol 1,4,5-trisphosphate; Phosphatidylinositol 4,5-bisphosphate; Protein

References:
PMID 22035879, PMID 7913608, PMID 2174351, PMID 31869110, PMID 11118617, PMID 10760467, PMID 9628581, PMID 7945203, PMID 7852357, PMID 7500840, PMID 11176968, PMID 10049321, PMID 8898206, PMID 1385409, PMID 1309651, PMID 7916667, PMID 9880589, PMID 10766861, PMID 10762351